Organism: Homo sapiens
Source: PhosphoSitePlus kinase-substrate dataset (part 2 of 2)
Notation: residue and position, then seven residues on each side, with modifiable residues in lower case

Substrates, continued:
- FGF2: T254 TYRsRKytSWYVALk in FGF (in vitro, pig kinase)
- TRIM32 (tripartite motif containing 32): S651 SYHLRRYsTP_____ (in vitro, pig kinase)
- PLCG1: S1248 HGrAREGsFEsRyQQ (in vivo and in vitro)
- PDE11A (phosphodiesterase 11A): S117 GNLQRRAsQKELRKS (in vitro); S162 RALLRKAssLPPTTA (in vitro)
- NCF1: S320 QRsRKRLsQDAYRRN in NECFESHC (in vitro); S370 PAVPPRPsADLILNR in p47_phox_C (in vitro); S328 QDAYRRNsVRFLQQR in NECFESHC (in vitro); S359 EERQtQRsKPQPAVP in p47_phox_C (in vitro)
- BCAM: S621 sGGARGGsGGFGDEC (in vivo)
- HDAC8: S39 AKIPKRAsMVHsLIE in Hist_deacetyl (in vivo and in vitro)
- SREBF1 (sterol regulatory element binding transcription factor 1): S338 IEkRYRSsINDkIIE in HLH (in vivo and in vitro); S314 IEKRYRSsINDKIIE in HLH (in vivo and in vitro)
- PTK2B: S778 HNVFKRHsMREEDFI (in vivo and in vitro)
- CTBP2: S164 REGTRVQsVEQIREV in 2-Hacid_dh_C; 2-Hacid_dh (in vitro)
- GRIA1: S863 TStLPRNsGAGASSG (in vivo)
- RGS18: S216 PTNLRRRsRsFTCNE (in vivo and in vitro)
- HSPB6 (heat shock protein family B (small) member 6): S16 PSWLRRAsAPLPGLS in Crystallin (in vivo and in vitro); S16 PSWLRRAsAPLPGLS in Crystallin (in vitro, mouse kinase)
- KCNJ5: S412 EPKGLGGsREARGSV (in vitro); T199 QPKKRAEtLMFsNNA (in vitro)
- MAPT: S320 DTsPRHLsNVSSTGS (in vitro); S320 VDLskVTskCGsLGN in Tubulin-binding (in vitro); S262 NVKskIGstENLkHQ in Tubulin-binding (in vitro); S726 DtsPRHLsNVsstGs (in vitro); S324 kVTskCGsLGNIHHk in Tubulin-binding (in vitro); S316 VykPVDLskVTskCG in Tubulin-binding (in vitro); S293 NVQskCGsKDNIkHV in Tubulin-binding (in vitro); S579 NVKSKIGstENLKHQ in Tubulin-binding (in vitro); S531 GsRsRtPsLPtPPtR (in vitro); S673 RVQSKIGsLDNITHV in Tubulin-binding (in vitro); S409 DtsPRHLsNVsstGs (in vitro); S214 GsRsRtPsLPtPPtR (in vitro); S356 rVQskIGsLDNItHV in Tubulin-binding (in vitro); T245 sAKsRLQtAPVPMPD in Tubulin-binding (in vitro); S267 RVQSKIGsLDNITHV in Tubulin-binding (in vitro); S156 GSRSRTPsLPTPPTR (in vitro); S416 sNVsstGsIDMVDsP (in vitro); S305 kHVPGGGsVQIVykP in Tubulin-binding (in vitro); S325 RVQSKIGsLDNITHV in Tubulin-binding (in vitro, cow kinase); S320 VDLskVTskCGsLGN in Tubulin-binding (in vitro, cow kinase); S195 PPKSGDRsGYssPGs (in vitro, cow kinase); S262 NVKSKIGsTENLKHQ in Tubulin-binding (in vitro, cow kinase); T231 KKVAVVRtPPKsPSS (in vitro, cow kinase); S198 SGDRsGYssPGsPGt (in vitro, cow kinase); T205 ssPGsPGtPGSRSRT (in vitro, cow kinase); S373 PVVsGDTsPRHLSNV (in vitro, cow kinase); S202 sGYssPGsPGtPGSR (in vitro, cow kinase); S199 GDRsGYssPGsPGtP (in vitro, cow kinase); S235 VVRtPPKsPSSAKSR (in vitro, cow kinase); S262 NVKskIGstENLkHQ in Tubulin-binding (in vitro, rat kinase); S214 GsRsRtPsLPtPPtR (in vivo, rat kinase)
- CLDN3: T192 PPREKKytAtkVVys (in vivo and in vitro)
- FHIP2B: S325 GISWRLPsAPSDEAS in RAI16-like (in vivo)
- RHOA: S188 ARRGKKKsGCLVL__ (in vivo and in vitro); S188 ARRGKKKsGCLVL__ (in vivo and in vitro, mouse kinase)
- NDE1: S306 DGGERRPsstsVPLG in NUDE_C (in vivo); T131 LERAKRAtIMSLEDF (in vivo and in vitro)
- PIK3CG (phosphatidylinositol-4,5-bisphosphate 3-kinase catalytic subunit gamma): T1024 YLALRHHtNLLIILF in PI3_PI4_kinase (in vitro)
- SRC: S17 DAsQRRRsLEPAENV (in vivo and in vitro); Y419 RLIEDNEytARQGAk in PK_Tyr_Ser-Thr (in vivo)
- TRPM8 (transient receptor potential cation channel subfamily M member 8): S9 SFRAARLsMRNRRND (in vivo); T17 MRNRRNDtLDSTRTL (in vivo)
- POU5F1: S288 RRQKGKRsssDyAQR (in vitro); S289 RQKGKRsssDyAQRE (in vitro)
- MARK2: S409 NPKQRRFsDQAAGPA (in vivo and in vitro)
- TNFRSF1A: T411 LAtWRRRtPRREAtL in Death (in vivo); T417 RtPRREAtLELLGRV in Death (in vivo)
- RELA: S42 RYkCEGRsAGsIPGE in RHD_DNA_bind (in vitro); S45 CEGRsAGsIPGERST in RHD_DNA_bind (in vitro); S276 sMQLRRPsDRELsEP in RHD_dimer (in vivo and in vitro); S276 sMQLRRPsDRELsEP in RHD_dimer (in vitro, mouse kinase)
- AICDA: S38 YVVKRRDsATsFsLD in APOBEC2 (in vivo and in vitro); T27 WAKGRREtYLCYVVK in APOBEC2 (in vivo and in vitro)
- ORAI1: S34 sRRsRRRsGDGEPPG (in vivo)
- RASSF1: S203 TsVRRRtsFYLPKDA in RA (in vitro)
- TPI1: S58 KMNGRKQsLGELIGT in TIM (in vivo and in vitro)
- NFE2L1: S599 PSALKKGsKEKQADF (in vivo, rat kinase)
- CARM1: S447 LIANkRQsYDISIVA (in vivo and in vitro)
- FRAT1: S188 RLQQRRGsQPETRTG in GSK-3_bind (in vivo and in vitro)
- AQP2: S256 REVRRRQsVELHsPQ (in vivo)
- ATG16L1: S269 RAATKRLsQPAGGLL (in vivo and in vitro); S268 SRAAtRRsVSSFPVP (in vivo and in vitro)
- CSNK1A1: S242 KISEKkMsTPVEVLC in Pkinase (in vivo); S218 LMYFNRTsLPWQGLk in Pkinase (in vivo)
- AKAP12 (A-kinase anchoring protein 12): S772 LVtPRKksKSkLEEK in WSK (in vivo and in vitro); S698 RARRGsssDEEGGPK (in vivo and in vitro); S696 kKRARRGsssDEEGG (in vivo and in vitro); S627 KKRVRRPsEsDKEDE in WSK (in vitro)
- GFAP: S38 LGPGTRLsLARMPPP in Filament_head (in vitro); S13 ItsAArrsyVSsGEM in Filament_head (in vitro); S8 MERRRItsAArrsyV in Filament_head (in vitro); T7 _MERRRItsAArrsy in Filament_head (in vitro)
- PRKAB1: S24 HKtPRRDssGGtKDG (in vitro)
- PFKFB2: S466 PVRMRRNsFtPLssS (in vitro)
- NSFL1C: S176 AGEkRQHssQDVHVV (in vitro)
- NFKB1: S337 FVQLRRKsDLETSEP in RHD_dimer (in vivo and in vitro)
- PTPN11: S189 GGGERFDsLTDLVEH in SH2 (in vivo); T73 YGGEKFAtLAELVQY in SH2 (in vivo)
- HSP90AA1: T90 NkQDRtLtIVDtGIG in HATPase_c (in vivo and in vitro)
- PPP1R14C: T73 RHQQGKVtVkYDRKE in PP1_inhibitor (in vitro)
- RAP1GAP (RAP1 GTPase activating protein): S499 PFGsRRssAIGIENI (in vivo and in vitro); S490 KsPtRKKsGPFGsRR (in vivo and in vitro)
- NCOA3 (nuclear receptor coactivator 3): S857 PPYNRAVsLDsPVsV (in vitro)
- TP53: S378 skkGQstsRHkkLMF (in vitro)
- MARCKS: S159 kkKKKRFsFkKsFkL in MARCKS (in vitro, cow kinase)
- ZFP36L1: S54 GGFPRRHsVtLPSSk in Tis11B_N (in vivo and in vitro); S334 LPIFsRLsIsDD___ (in vivo and in vitro)
- PLEC: S4642 RAGsRrGsFDAtGsG (in vivo and in vitro)
- VTN: S397 NQNsRRPsRATWLSL (in vitro)
- DTNB: T424 GNVtRPPtDLsFNFD (in vitro); T11 ESGNKRktMAEKRQL (in vitro)
- TRIM71: S3 _____MAsFPETDFQ (in vivo)
- APPL1: S410 sFQQRHEsLRPAAGQ (in vitro)
- AKAP9: S43 QkKKRKTsSsKHDVS (in vivo); S43 QkKKRKTsSsKHDVS (in vitro, mouse kinase)
- MARK3: T507 GGMtRRNtyVCsERT (in vivo and in vitro)
- AQP4: S276 AAQQTKGsyMEVEDN (in vivo)
- SRSF2: S171 RSARRsKsksSsVsR (in vivo and in vitro); S121 GyGrRSRsPRRRRRs (in vivo and in vitro); S128 sPRRRRRsRsRSRSR (in vivo and in vitro); S130 RRRRRsRsRSRSRSR (in vivo and in vitro)
- PIK3R1: S83 yIGRKKIsPPtPKPR (in vitro)
- HSPA1B: S418 TALIkrNstIPTkQT in HSP70 (in vivo)
- SEC14L2: S289 VQISRGSsHQVEyEI (in vitro)
- KCNJ13: S287 EICQRRTsYLPSEIM in IRK_C (in vivo)
- PSEN1: S310 PEAQRRVsKNskyNA in Presenilin (in vitro, cow kinase)
- SRSF1: S119 yGPPsRRsENRVVVS (in vivo and in vitro)
- PDE10A: T16 AScFRRLtECFLSPS (in vivo and in vitro); T16 AScFRRLtECFLSPS (in vitro, cow kinase); T16 AScFRRLtECFLSPS (in vivo, rat kinase)
- CIITA: S1050 AASLLRLsLYNNCIC in LRR_6 (in vivo and in vitro); S834 QELPGRLsFLGtRLT (in vitro)
- KCNN4: S334 KHtRRKEsHAARRHQ in CaMBD (in vivo)
- LAMTOR4: S67 NVPFkRLsVVFGEHT (in vivo and in vitro)
- PSMD11: S14 VEFQrAQsLLSTDrE in RPN6_N (in vivo and in vitro)
- COL4A3: S1452 GFVFTRHsQTTAIPS in C4 (in vitro, cow kinase); S1435 LKGKRGDsGSPATWT in Collagen (in vitro, cow kinase)
- CHKB: S39 TPKRRRAssLsRDAE (in vivo and in vitro); S40 PKRRRAssLsRDAER (in vivo and in vitro)
- PDE4B: S133 GHSQRREsFLYRsDs (in vitro)
- BRSK2: T260 VDAARRLtLEHIQKH in Pkinase (in vitro)
- PDZK1: S505 MAKERAHstAsHsss (in vivo)
- YWHAZ: S58 VVGARRssWRVVssI in 14-3-3 (in vivo and in vitro)
- FYN: S21 LTEERDGsLNQssGy (in vivo and in vitro)
- CGB3: T117 CALCRRStTDCGGPK in Cys_knot (in vitro, cow kinase)
- PDE8A: S359 HKDRRKGsLDVkAVA (in vivo and in vitro)
- SOX9 (SRY-box transcription factor 9): S64 EPDLkKEsEEDkFPV in Sox_N (in vivo and in vitro); S181 YQPRRRKsVKNGQAE (in vivo and in vitro)
- MAP1LC3A: S12 RPFKQRRsFADRCKE (in vivo)
- KCNJ2: S425 PRPLRREsEI_____ (in vivo)
- CACNA1H: S1107 LPDsRRGsSsSGDPP (in vitro)
- RB1: S780 strPPtLsPIPHIPr in Rb_C (in vivo)
- AURKA: T288 APSsRRttLCGtLDy in Pkinase (in vitro)
- HDAC4 (histone deacetylase 4): S265 QKVAERRssPLLRRK (in vivo and in vitro); S266 KVAERRssPLLRRKD (in vivo and in vitro); S584 EPGQRQPsEQELLFR (in vivo and in vitro); S265 QKVAERRssPLLRRK (in vivo, mouse kinase); S266 KVAERRssPLLRRKD (in vivo, mouse kinase)
- PLCB3: S1105 LDRKRHNsIsEAKMR in PLC-beta_C (in vivo and in vitro)
- SERPINF1: S227 KFDSRKTsLEDFYLD in Serpin (in vitro)
- ARHGEF6 (Rac/Cdc42 guanine nucleotide exchange factor 6): S684 GSSTRkDsIPQVLLP (in vivo)
- TRPV5: T708 WEILRQNtLGHLNLG (in vivo)
- EMSY: T207 KPRKRRRtNsssssP (in vivo and in vitro)
- SORBS2 (sorbin and SH3 domain containing 2): S259 DFRKRRKsEPAVGPP (in vivo)
- CUL5: S730 MkMRKKIsNAQLQTE in Cullin_Nedd8 (in vivo)
- CFTR: S670 TETLHRFsLEGDAPV in CFTR_R (in vivo); S753 EAILPRIsVISTGPT in CFTR_R (in vitro); S737 EPLERRLsLVPDSEQ in CFTR_R (in vivo and in vitro); S712 INsIRKFsIVQKTPL in CFTR_R (in vivo and in vitro); S768 LQARRRQsVLNLMtH in CFTR_R (in vivo and in vitro); S660 FSAERRNsILTETLH in CFTR_R (in vivo and in vitro); S795 TAsTRKVsLAPQANL in CFTR_R (in vivo and in vitro); S700 FGEKRkNsILNPINs in CFTR_R (in vivo and in vitro); S813 DIYsRRLsQEtGLEI in CFTR_R (in vivo and in vitro); S660 FSAERRNsILTETLH in CFTR_R (in vivo and in vitro, cow kinase); S700 FGEKRkNsILNPINs in CFTR_R (in vivo and in vitro, cow kinase)
- PDE4A: S145 ATSQRREsFLYRSDs (in vitro)
- CD44: S697 AVEDRkPsGLNGEAs (in vivo and in vitro)
- GPR15: S357 FARRRKRsVsL____ (in vivo and in vitro)
- NOS3: T495 TGITRKKtFKEVANA (in vitro); S615 SYKIRFNsISCSDPL in Flavodoxin_1 (in vitro); S1177 TSRIRtQsFsLQERQ (in vitro); S633 WRRKRKEssNtDsAG in Flavodoxin_1 (in vitro)
- NCOR1: S70 QQLRRRPsLLsEFHP (in vitro)
- EVL: S158 EsLERRTsATGPILP (in vitro, rat kinase)
- CAPN2: S369 DGNWRRGstAGGCRN in Calpain_III (in vivo); T370 GNWRRGstAGGCRNY in Calpain_III (in vivo and in vitro)
- STK38: S11 tGstPCssMsNHtkE (in vitro); S10 MtGstPCssMsNHtk (in vitro)
- DACT1: S827 KKILRFRsGSLKLMT in Dapper (in vivo); S237 GAVCRSLsTPQFNSL in Dapper (in vivo)
- CACNA1C: S1535 DYLTRDWsILGPHHL in Ion_trans (in vitro); S1981 ASLGRRAsFHLECLK (in vitro)
- HSPB1: T143 RCFtRkytLPPGVDP in HSP20 (in vitro); S82 RALsRQLssGVsEIr (in vitro); S78 PAysRALsRQLssGV (in vitro)
- MYOM2: S76 RVCAKRVstQEDEEQ (in vivo and in vitro)
- EMD: S49 EtQRRRLsPPsssAA (in vitro)
- RAP1GAP2: S7 _MFGRKRsVsFGGFG (in vivo)
- PTPN5: S221 GLQERRGsNVSLTLD (in vivo and in vitro, rat kinase); S160 PPEDRRQsVSRQPSF (in vivo and in vitro, rat kinase)
- RYR2: S2031 TIRGRLLsLVEKVTy (in vivo and in vitro); S2808 YNRTRRIsQTSQVsV (in vitro); S2808 YNRTRRIsQTSQVsV (in vitro, cow kinase)
- UBE3A: T485 MYSERRItVLYsLVQ (in vitro)
- PHF2: S899 RSKKRKGsDDAPYsP (in vivo and in vitro); S1056 FLTQRRPsAssPNNN (in vivo and in vitro); S757 NARVKKEsGSSAAGI (in vivo and in vitro); S954 QKSKKKKsAKRKLTP (in vivo and in vitro)
- BAD: S99 PFrGrsRsAPPNLWA in Bcl-2_BAD (in vivo); S75 EIRsRHssyPAGtED in Bcl-2_BAD (in vivo and in vitro); S118 GRELRRMsDEFVDsF in Bcl-2_BAD (in vivo)
- POLD3: S458 GkANRQVsITGFFQR in CDC27 (in vivo and in vitro)
- TFAM: S56 CPKkPVssYLRFskE in HMG_box (in vitro); S55 SCPKkPVssYLRFsk in HMG_box (in vivo and in vitro); S61 VssYLRFskEQLPIF in HMG_box (in vitro); S160 GkPKRPRsAYNVyVA in HMG_box_2 (in vitro)
- LIPE: S951 GFHPRRssQGAtQMP in Abhydrolase_3 (in vitro); S853 IAEPMRRsVsEAALA (in vitro); S951 GFHPRRssQGAtQMP in Abhydrolase_3 (in vitro, mouse kinase); S853 IAEPMRRsVsEAALA (in vitro, mouse kinase); S855 EPMRRsVsEAALAQP (in vitro, mouse kinase); S950 EGFHPRRssQGAtQM in Abhydrolase_3 (in vitro, mouse kinase)
- KCNJ3: S385 NSKERHNsVECLDGL (in vivo and in vitro)
- ETV1: S216 PMYQRQMsEPNIPFP in ETS_PEA3_N (in vivo and in vitro); S191 HRFRRQLsEPCNSFP in ETS_PEA3_N (in vivo and in vitro); S334 PTYQRRGsLQLWQFL (in vivo and in vitro); S334 PTYQRRGsLQLWQFL (in vitro, cow kinase)
- MFN2: S442 AEEIRRLsVLVDDYQ (in vivo)
- CSF2RB: S601 LGPPHSRsLPDILGQ (in vivo and in vitro, mouse kinase)
- MLXIPL: S196 KKRLRKPsREDDLLA (in vivo)
- TPR: S2108 IQMTRrQsVGrGLQL (in vivo and in vitro)
- LRP6: T1548 yAPsRRMtSVATAkG (in vitro)
- IQGAP2: T716 EyMHRRQtFIDNTDS (in vivo and in vitro)
- TBXA2R: T332 TRPRRsLtLWPSLEY (in vitro); S330 LSTRPRRsLtLWPSL (in vivo and in vitro); S331 sTRPRsLsLQPQLtQ (in vivo); S324 RRLQPRLsTRPRsLs (in vivo); S329 RLsTRPRsLsLQPQL (in vivo)
- ARHGDIA: S174 kGMLARGsYsIkSRF in Rho_GDI (in vivo and in vitro)
- SMN1: S187 sDNIkPksAPWNsFL in SMN (in vitro); S5 ___MAMssGGsGGGV (in vivo and in vitro); S8 MAMssGGsGGGVPEQ (in vivo and in vitro); S4 ____MAMssGGsGGG (in vivo and in vitro); T85 NKsQKkNtAAsLQQW in SMN (in vitro)
- GLI3: S980 VHAPRRCsDGGAHGY (in vivo and in vitro); S865 YLSSRRssGISPCFs (in vivo and in vitro); S849 NMLNRRDssAStIsS (in vivo and in vitro); S1006 GHGVRRAsDPVRTGS (in vivo and in vitro); S907 TDAsRRSsEASQSDG (in vivo and in vitro); S877 CFssRRssEASQAEG (in vivo and in vitro)
- BIRC5: S20 FLkDHRIstFkNWPF in BIR (in vivo and in vitro); S20 FLkDHRIstFkNWPF in BIR (in vivo, rat kinase)
- KCND2: S552 VSGSHQGsIQELSTI (in vivo)
- NDRG1: T366 GtRsRsHtsEGAHLD (in vivo); S330 LMRsRtAsGssVtsL (in vivo)
- TRPC5: S794 SGGARAKsKsVSFNL (in vivo); S796 GARAKsKsVSFNLGC (in vivo)
- LASP1: S146 MEPERRDsQDGssyR (in vivo and in vitro)
- ITPR3 (inositol 1,4,5-trisphosphate receptor type 3): S916 GGKNVRRsIQGVGHM (in vivo, rat kinase); S934 MVLsRkQsVFsAPsL (in vivo, rat kinase); S1832 TTkGRVAsFsIPGss (in vivo, rat kinase)
- PPP1R1B: T34 MIrRRRPtPAMLFRL in DARPP-32 (in vitro)
- HSD17B13: S33 FIPQRRKsVAGEIVL (in vivo and in vitro)
- RRAD: S273 AGTRRREsLGKKAKR (in vitro)
- FCER1G: S69 DGVytGLstRNQEty in ITAM (in vitro)
- PPM1B: S195 MIQRVNGsLAVSRAL in PP2C (in vivo and in vitro)
- ITGB4: S1364 PSGsQRPsVSDDTGC (in vivo and in vitro)
- TPPP: T92 VIDGRNVtVTDVDIV in p25-alpha (in vitro); S159 sGVtKAIssPtVSRL in p25-alpha (in vitro); S32 DRAAKRLsLEsEGAG (in vitro)
- CAST: S133 DKKKEKKsLtPAVPV in Calpain_inhib (in vitro)
- ESPL1: S1501 TDNWRKMsFEILRGs (in vitro)
- SNAP25: T29 ADESLEstRRMLQLV (in vitro); S187 RIMEKADsNKTRIDE (in vitro); T138 GGFIRRVtNDARENE in SNAP-25 (in vitro); S28 LADESLEstRRMLQL (in vitro)
- STAR (steroidogenic acute regulatory protein): S195 RCAKRRGsTCVLAGM in START (in vivo); S57 NQVRRRssLLGsRLE (in vivo)
- PRKAR2B: S114 NRFTRRAsVCAEAyN (in vitro)
- SNAI1: S11 SFLVRKPsDPNRKPN (in vitro)
- PARP1: S465 FLQDVSAsTkSLQEL (in vivo and in vitro); S782 ySLLrGGsDDsskDP in PARP_reg (in vivo and in vitro); S785 LrGGsDDsskDPIDV in PARP_reg (in vivo and in vitro)
- SUN2: S54 SSNMKRLsPAPQLGP (in vitro); S12 SQRLtRysQGDDDGs (in vitro); S116 GsEssRAsGLVGRKA (in vitro)
- CDKN2D: T141 RRDARGLtPLELALQ in Ank_2 (in vivo); T141 RRDARGLtPLELALQ in Ank_2 (in vitro, cow kinase)
- DNAJC5: S10 DQRQRsLstsGEsLy (in vitro)
- NPR1: S529 RHLRSAGsRLtLsGR (in vitro)
- CDK16: S119 EDINkRLsLPADIRL (in vitro); S110 NHPPRkIstEDINkR (in vitro); S153 sRRLRRVsLsEIGFG (in vivo and in vitro); S12 KKIKRQLsMtLRGGr (in vitro)
- ANXA1: T216 AGERRkGtDVNVFNT in Annexin (in vitro)
- APOBEC3B: T214 LVLRRRQtYLCYEVE in NAD2 (in vivo and in vitro)
- STMN1 (stathmin 1): S63 AAEERRksHEAEVLk in Stathmin (in vitro); S16 kELEKrAsGQAFELI in Stathmin (in vivo and in vitro); S16 kELEKrAsGQAFELI in Stathmin (in vitro, cow kinase); S63 AAEERRksHEAEVLk in Stathmin (in vitro, mouse kinase)
- VASP: T278 LARRRKAtQVGEktP (in vitro); S239 GAKLRKVsKQEEASG (in vitro); S157 EHIERRVsNAGGPPA (in vivo and in vitro); S239 GAKLRKVsKQEEASG (in vitro, cow kinase); S157 EHIERRVsNAGGPPA (in vitro, cow kinase)
- PHOX2A: S153 RKQERAAsAkGAAGA (in vivo and in vitro)
- RGS10: S176 QTAAKRAsRIYNT__ (in vitro); S168 QTAAkRAsRIyNT__ (in vivo and in vitro)
- ENSA: S109 DLPQRkssLVtskLA in Endosulfine (in vitro)
- TGM2: S215 GRDCsRRssPVyVGR (in vitro); S216 RDCsRRssPVyVGRV (in vitro)
- DISC1: S58 GPGIGFLsPAVGTLF (in vitro); S713 QLQEARGsLSVEDER (in vivo and in vitro)
- FLNA: S2152 tRRRRAPsVANVGsH in Filamin (in vivo and in vitro); S2152 tRRRRAPsVANVGsH in Filamin (in vitro, cow kinase); S2152 tRRRRAPsVANVGsH in Filamin (in vitro, mouse kinase)
- ADD1: S726 KKKFRtPsFLKKsKK (in vivo); S481 KEDGHRtstsAVPNL (in vitro, cow kinase); S59 MEQkKRVsMILQsPA (in vitro, cow kinase); S726 KKKFRtPsFLKKsKK (in vitro, cow kinase); S408 REKSKkYsDVEVPAS (in vitro, cow kinase); S436 tCsPLRHsFQkQQRE (in vitro, cow kinase)
- ETV5: S367 PPYQRRGsLQLWQFL (in vivo and in vitro)
- HEXIM1: S158 KKHRRRPsKKKRHWk (in vivo and in vitro)
- RPS19: S59 WFytrAAsTARHLYL in Ribosomal_S19e (in vitro)
- TRPV4: S824 LRRDRWssVVPRVVE (in vivo)
- TGS1: S656 AQRYRLFsRFDDGIk (in vivo and in vitro); S851 DLIRRPAsET_____ (in vitro)
- SNAPIN: S50 HVHAVREsQVELREQ in Snapin_Pallidin (in vivo)
- GSTP1 (glutathione S-transferase pi 1): S185 SAYVGRLsARPkLkA in GST_C_3 (in vitro, cow kinase)
- KCNH2: S1137 EGPTRRLsLPGQLGA (in vivo and in vitro); S890 RQRKRKLsFRRRtDK (in vivo and in vitro); T895 KLsFRRRtDKDTEQP (in vivo and in vitro); S283 CASVRRAssADDIEA (in vivo and in vitro)
- RAP1B: S179 PGkARKKsscQLL__ (in vivo and in vitro); S180 GkARKKsscQLL___ (in vitro)
- ARPP19: S104 DLPQRkPsLVAskLA in Endosulfine (in vitro)
- CAMKK2: S495 kTMIRKRsFGNPFEG (in vivo); S511 RREERsLsAPGNLLT (in vivo); S100 HLsGRkLsLQERSQG (in vivo)
- PDE3A: S428 IPKRLRRsLPPGLLR (in vitro); S312 SKSHRRTsLPCIPRE (in vivo and in vitro); S438 PGLLRRVsstWtttt (in vivo and in vitro)
- DES: T17 RVssYRRtFGGAPGF in Filament_head (in vitro); T76 LRAsRLGttRtPssy in Filament_head (in vitro); S12 ysSSQRVssYRRtFG in Filament_head (in vitro)
- SEPTIN7 (septin 7): T198 PLIAkADtLTPEECQ in Septin (in vivo)
- CSK: S364 ALREKKFsTKSDVWS in PK_Tyr_Ser-Thr (in vivo and in vitro)
- KRAS: S181 GKKKKkKskTkCVIM (in vitro)
- PPP1R14A: T38 QkRHARVtVkYDRRE in PP1_inhibitor (in vitro)
- GSK3B: S9 SGRPRttsFAEsCkP (in vivo and in vitro)
- TAGLN2: S163 kENPRNFsDNQLQEG (in vivo)
- POU2F1: S385 RRRKKRTsIETNIRV in Homeodomain (in vitro, cow kinase)
- SEPTIN12: S198 PVIARADsLTMEERE in Septin (in vivo)
- UFD1: S229 ELGFRAFsGsGNRLD (in vivo and in vitro)

Kinase: PRKACA (protein kinase cAMP-activated catalytic subunit alpha)
